Equation: a di-trans,poly-cis-dolichyl diphosphate + [phosphate](n) = [phosphate](n+1) + a di-trans,poly-cis-dolichyl phosphate
Left side:
- a di-trans,poly-cis-dolichyl diphosphate: POLYMER:19506; formula C20H35O7P2(C5H8)n-1, charge (-3)(0)n-1; polymer of CHEBI:57497
- [phosphate](n): POLYMER:9859; formula HO(O3P)n, charge (-1)(-1)n; polymer of CHEBI:16838
Right side:
- [phosphate](n+1): POLYMER:14280; formula HO(O3P)n+1, charge (-1)(-1)n+1; polymer of CHEBI:16838
- a di-trans,poly-cis-dolichyl phosphate: POLYMER:19498; formula C20H35O4P(C5H8)n-1, charge (-2)(0)n-1; polymer of CHEBI:57683
Status: approved, chemically balanced.

Enzyme classification: EC 2.7.4.20, dolichyl-diphosphate--polyphosphate phosphotransferase
Gene Ontology function: GO:0047337 dolichyl-diphosphate-polyphosphate phosphotransferase activity
Cross-references: MetaCyc 2.7.4.20-RXN; KEGG R02186
Comment: Published in: Naumov, A.V., Shabalin, Y.A., Vagabov, V.M. and Kulaev, I.S. Two pathways of dephosphorylation of dolichyl diphosphate in yeasts. Biochemistry (Mosc) 50 (1985) 551–556.
Rhea entry RHEA:19417.
